AK5 (adenylate kinase 5)
Signalling relations curated in SPIKE. Organism: Homo sapiens.

Upstream: CREB1 activates (+) AK5 by transcription regulation. CREB1 TF target genes [Sherman 2010, PMID 20864035]
Interacts with: UGDH (IP) [PMID 16169070]; TRIM46 (IP) [PMID 16169070]; STRN4 (IP) [PMID 16169070]; CPNE6 (IP) [PMID 16169070]; RNF114 (IP) [PMID 16169070]